Organism: Homo sapiens

Steps (the source gives no order):

Reaction 1: Expression of DNAJB9
The DNAJB9 gene is transcribed to yield mRNA and the mRNA is translated to yield protein.
DNAJB9 gene [nucleoplasm] => DNAJB9 [endoplasmic reticulum membrane]
Activators (+): XBP1-2 [nucleoplasm]
Evidence (PubMed): 16539657
Follows, from another pathway: XBP(S) mRNA is translated and XBP1(S) translocates to the nucleus

Reaction 2: Expression of KDELR3
The KDELR3 gene is transcribed to yield mRNA and the mRNA is translated to yield protein.
KDELR3 gene [nucleoplasm] => KDELR3 [endoplasmic reticulum membrane]
Activators (+): XBP1-2 [nucleoplasm]
Evidence (PubMed): 16539657
Follows, from another pathway: XBP(S) mRNA is translated and XBP1(S) translocates to the nucleus

Reaction 3: Expression of PDIA6 (Protein disulfide-isomerase A6)
The PDIA6 gene is transcribed to yield mRNA and the mRNA is translated to yield protein.
PDIA6 gene [nucleoplasm] => PDIA6 [endoplasmic reticulum membrane]
Activators (+): XBP1-2 [nucleoplasm]
Evidence (PubMed): 15466936, 12204115, 7590364
Follows, from another pathway: XBP(S) mRNA is translated and XBP1(S) translocates to the nucleus

Reaction 4: Expression of SHC1
The SHC1 gene is transcribed to yield mRNA and the mRNA is translated to yield protein.
SHC1 gene [nucleoplasm] => SHC1(1-583) [cytosol]
Activators (+): XBP1-2 [nucleoplasm]
Evidence (PubMed): 16539657
Follows, from another pathway: XBP(S) mRNA is translated and XBP1(S) translocates to the nucleus

Reaction 5: Expression of DDX11
The DDX11 gene is transcribed to yield mRNA and the mRNA is translated to yield protein.
DDX11 gene => DDX11
Location: nucleoplasm
Activators (+): XBP1-2
Evidence (PubMed): 16539657
Follows, from another pathway: XBP(S) mRNA is translated and XBP1(S) translocates to the nucleus

Reaction 6: Expression of CTDSP2
The CTDSP2 gene is transcribed to yield mRNA and the mRNA is translated to yield protein.
CTDSP2 gene => CTDSP2
Location: nucleoplasm
Activators (+): XBP1-2
Evidence (PubMed): 16539657
Follows, from another pathway: XBP(S) mRNA is translated and XBP1(S) translocates to the nucleus

Reaction 7: Expression of HDGF
The HDGF gene is transcribed to yield mRNA and the mRNA is translated to yield protein.
HDGF gene => HDGF
Location: nucleoplasm
Activators (+): XBP1-2
Evidence (PubMed): 16539657
Follows, from another pathway: XBP(S) mRNA is translated and XBP1(S) translocates to the nucleus

Reaction 8: Expression of Sec12
The Sec12 gene is transcribed to yield mRNA and the mRNA is translated to yield protein.
PREB gene [nucleoplasm] => PREB [endoplasmic reticulum membrane]
Activators (+): XBP1-2 [nucleoplasm]
Evidence (PubMed): 16539657
Follows, from another pathway: XBP(S) mRNA is translated and XBP1(S) translocates to the nucleus

Reaction 9: Expression of FKBP14
The FKBP14 gene is transcribed to yield mRNA and the mRNA is translated to yield protein.
FKBP14 gene [nucleoplasm] => FKBP14 [endoplasmic reticulum lumen]
Activators (+): XBP1-2 [nucleoplasm]
Evidence (PubMed): 16539657
Follows, from another pathway: XBP(S) mRNA is translated and XBP1(S) translocates to the nucleus

Reaction 10: Expression of SSR1 (Trap alpha)
The SSR1 gene is transcribed to yield mRNA and the mRNA is translated to yield protein.
SSR1 gene [nucleoplasm] => SSR1 [endoplasmic reticulum membrane]
Activators (+): XBP1-2 [nucleoplasm]
Evidence (PubMed): 16539657
Follows, from another pathway: XBP(S) mRNA is translated and XBP1(S) translocates to the nucleus

Reaction 11: Expression of ZBTB17
The ZBTB17 gene is transcribed to yield mRNA and the mRNA is translated to yield protein.
ZBTB17 gene => ZBTB17
Location: nucleoplasm
Activators (+): XBP1-2
Evidence (PubMed): 16539657
Follows, from another pathway: XBP(S) mRNA is translated and XBP1(S) translocates to the nucleus

Reaction 12: Expression of SYVN1 (HRD1)
The SYVN1 gene is transcribed to yield mRNA and the mRNA is translated to yield protein.
SYVN1 gene [nucleoplasm] => SYVN1(1-617) [endoplasmic reticulum membrane]
Activators (+): XBP1-2 [nucleoplasm]
Evidence (PubMed): 18664523
Follows, from another pathway: XBP(S) mRNA is translated and XBP1(S) translocates to the nucleus

Reaction 13: Expression of GOSR2
The GOSR2 gene is transcribed to yield mRNA and the mRNA is translated to yield protein.
GOSR2 gene [nucleoplasm] => GOSR2 [endoplasmic reticulum-Golgi intermediate compartment membrane]
Activators (+): XBP1-2 [nucleoplasm]
Evidence (PubMed): 16539657
Follows, from another pathway: XBP(S) mRNA is translated and XBP1(S) translocates to the nucleus

Reaction 14: Expression of EXTL3
The EXTL3 gene is transcribed to yield mRNA and the mRNA is translated to yield protein.
EXTL3 gene [nucleoplasm] => EXTL3 [endoplasmic reticulum membrane]
Activators (+): XBP1-2 [nucleoplasm]
Evidence (PubMed): 16539657
Follows, from another pathway: XBP(S) mRNA is translated and XBP1(S) translocates to the nucleus

Reaction 15: Expression of DNAJC3 (p58IPK)
The p58IPK (DNAJC3) gene is transcribed to yield mRNA and the mRNA is translated to yield protein.
DNAJC3 gene [nucleoplasm] => DNAJC3 [endoplasmic reticulum lumen]
Activators (+): XBP1-2 [nucleoplasm]
Evidence (PubMed): 8666242
Follows, from another pathway: XBP(S) mRNA is translated and XBP1(S) translocates to the nucleus

Reaction 16: Expression of SULT1A3
The SULT1A3 gene is transcribed to yield mRNA and the mRNA is translated to yield protein.
SULT1A3 gene [nucleoplasm] => SULT1A3 [cytosol]
Activators (+): XBP1-2 [nucleoplasm]
Evidence (PubMed): 16539657
Follows, from another pathway: XBP(S) mRNA is translated and XBP1(S) translocates to the nucleus

Reaction 17: Expression of SRPRB (SRP Receptor subunit beta)
The SRPRB gene is transcribed to yield mRNA and the mRNA is translated to yield protein.
SRPRB gene [nucleoplasm] => SRPRB [endoplasmic reticulum membrane]
Activators (+): XBP1-2 [nucleoplasm]
Evidence (PubMed): 16539657
Follows, from another pathway: XBP(S) mRNA is translated and XBP1(S) translocates to the nucleus

Reaction 18: Expression of Talin-1
The Talin-1 (TLN1) gene is transcribed to yield mRNA and the mRNA is translated to yield protein.
TLN1 gene [nucleoplasm] => TLN1 [cytosol]
Activators (+): XBP1-2 [nucleoplasm]
Evidence (PubMed): 16539657
Follows, from another pathway: XBP(S) mRNA is translated and XBP1(S) translocates to the nucleus

Reaction 19: Expression of PPP2R5B
The PPP2R5B gene is transcribed to yield mRNA and the mRNA is translated to yield protein.
PPP2R5B gene [nucleoplasm] => PPP2R5B [cytosol]
Activators (+): XBP1-2 [nucleoplasm]
Evidence (PubMed): 16539657
Follows, from another pathway: XBP(S) mRNA is translated and XBP1(S) translocates to the nucleus

Reaction 20: Expression of Cullin-7
The Cullin-7 (CUL7) gene is transcribed to yield mRNA and the mRNA is translated to yield protein.
CUL7 gene [nucleoplasm] => CUL7 [cytosol]
Activators (+): XBP1-2 [nucleoplasm]
Evidence (PubMed): 16539657
Follows, from another pathway: XBP(S) mRNA is translated and XBP1(S) translocates to the nucleus

Reaction 21: Expression of C19orf10
The C19orf10 gene is transcribed to yield mRNA and the mRNA is translated to yield protein.
C19orf10 gene (MYDGF) [nucleoplasm] => C19orf10 (MYDGF) [endoplasmic reticulum lumen]
Activators (+): XBP1-2 [nucleoplasm]
Evidence (PubMed): 16539657
Follows, from another pathway: XBP(S) mRNA is translated and XBP1(S) translocates to the nucleus

Reaction 22: Expression of DCTN1
The DCTN1 gene is transcribed to yield mRNA and the mRNA is translated to yield protein.
DCTN1 gene [nucleoplasm] => DCTN1 [cytosol]
Activators (+): XBP1-2 [nucleoplasm]
Evidence (PubMed): 16539657
Follows, from another pathway: XBP(S) mRNA is translated and XBP1(S) translocates to the nucleus

Reaction 23: Expression of SRPR (SRP Receptor subunit alpha)
The SRPR gene is transcribed to yield mRNA and the mRNA is translated to yield protein.
SRPR gene (SRPRA) [nucleoplasm] => SRPR (SRPRA) [endoplasmic reticulum membrane]
Activators (+): XBP1-2 [nucleoplasm]
Evidence (PubMed): 16539657
Follows, from another pathway: XBP(S) mRNA is translated and XBP1(S) translocates to the nucleus

Reaction 24: Expression of TPP1
The TPP1 gene is transcribed to yield mRNA and the mRNA is translated to yield protein.
TPP1 gene [nucleoplasm] => TPP1 [lysosomal lumen]
Activators (+): XBP1-2 [nucleoplasm]
Evidence (PubMed): 16539657
Follows, from another pathway: XBP(S) mRNA is translated and XBP1(S) translocates to the nucleus

Reaction 25: Expression of ACADVL
The ACADVL gene is transcribed to yield mRNA and the mRNA is translated to yield protein.
ACADVL gene [nucleoplasm] => ACADVL [mitochondrial matrix]
Activators (+): XBP1-2 [nucleoplasm]
Evidence (PubMed): 16539657
Follows, from another pathway: XBP(S) mRNA is translated and XBP1(S) translocates to the nucleus

Reaction 26: Expression of ADD1 (Adducin alpha)
The ADD1 gene is transcribed to yield mRNA and the mRNA is translated to yield protein.
ADD1 gene [nucleoplasm] => ADD1 [cytosol]
Activators (+): XBP1-2 [nucleoplasm]
Evidence (PubMed): 16539657
Follows, from another pathway: XBP(S) mRNA is translated and XBP1(S) translocates to the nucleus

Reaction 27: Expression of EXTL2
The EXTL2 gene is transcribed to yield mRNA and the mRNA is translated to yield exostosin-like 2 (EXTL2) protein (Wuyts et al. 1997, Saito et al. 1998).
EXTL2 gene [nucleoplasm] => EXTL2 [endoplasmic reticulum membrane]
Activators (+): XBP1-2 [nucleoplasm]
Evidence (PubMed): 9450183, 9473480
Follows, from another pathway: XBP(S) mRNA is translated and XBP1(S) translocates to the nucleus

Reaction 28: Expression of ATP6VOD1
The ATP6VOD1 gene is transcribed to yield mRNA and the mRNA is translated to yield protein.
ATP6V0D1 gene [nucleoplasm] => ATP6V0D1 [endosome membrane]
Activators (+): XBP1-2 [nucleoplasm]
Evidence (PubMed): 16539657
Follows, from another pathway: XBP(S) mRNA is translated and XBP1(S) translocates to the nucleus

Reaction 29: Expression of EXTL1
The EXTL1 gene is transcribed to yield mRNA and the mRNA is translated to yield exostosin-like 1 (EXTL1) protein (Wise et al. 1997, Saito et al. 1998).
EXTL1 gene [nucleoplasm] => EXTL1 [endoplasmic reticulum membrane]
Activators (+): XBP1-2 [nucleoplasm]
Evidence (PubMed): 9473480, 9037597
Follows, from another pathway: XBP(S) mRNA is translated and XBP1(S) translocates to the nucleus

Reaction 30: Expression of ARFGAP1 (GAP)
The GAP gene is transcribed to yield mRNA and the mRNA is translated to yield protein.
ARFGAP1 gene [nucleoplasm] => ARFGAP1 [cytosol]
Activators (+): XBP1-2 [nucleoplasm]
Evidence (PubMed): 16539657
Follows, from another pathway: XBP(S) mRNA is translated and XBP1(S) translocates to the nucleus

Reaction 31: Expression of Sec31A
The Sec31A gene is transcribed to yield mRNA and the mRNA is translated to yield protein.
SEC31A gene [nucleoplasm] => SEC31A [endoplasmic reticulum membrane]
Activators (+): XBP1-2 [nucleoplasm]
Evidence (PubMed): 16539657
Follows, from another pathway: XBP(S) mRNA is translated and XBP1(S) translocates to the nucleus

Reaction 32: Expression of TSPYL2
The TSPYL2 gene is transcribed to yield mRNA and the mRNA is translated to yield protein.
TSPYL2 gene => TSPYL2
Location: nucleoplasm
Activators (+): XBP1-2
Evidence (PubMed): 16539657
Follows, from another pathway: XBP(S) mRNA is translated and XBP1(S) translocates to the nucleus

Reaction 33: Expression of WFS1
The WFS1 gene is transcribed to yield mRNA and the mRNA is translated to yield protein.
WFS1 gene [nucleoplasm] => WFS1 [endoplasmic reticulum membrane]
Activators (+): XBP1-2 [nucleoplasm]
Evidence (PubMed): 16539657
Follows, from another pathway: XBP(S) mRNA is translated and XBP1(S) translocates to the nucleus

Reaction 34: Expression of WIPI1
The WIPI1 gene is transcribed to yield mRNA and the mRNA is translated to yield protein.
WIPI1 gene [nucleoplasm] => WIPI1 [Golgi membrane]
Activators (+): XBP1-2 [nucleoplasm]
Evidence (PubMed): 16539657
Follows, from another pathway: XBP(S) mRNA is translated and XBP1(S) translocates to the nucleus

Reaction 35: Expression of TATDN2
The TATDN2 gene is transcribed to yield mRNA and the mRNA is translated to yield protein.
TATDN2 gene => TATDN2
Location: nucleoplasm
Activators (+): XBP1-2
Evidence (PubMed): 16539657
Follows, from another pathway: XBP(S) mRNA is translated and XBP1(S) translocates to the nucleus

Reaction 36: Expression of EDEM
The EDEM gene is transcribed to yield mRNA and the mRNA is translated to yield protein.
EDEM1 gene [nucleoplasm] => EDEM1 [endoplasmic reticulum quality control compartment]
Activators (+): XBP1-2 [nucleoplasm]
Evidence (PubMed): 16461360
Follows, from another pathway: XBP(S) mRNA is translated and XBP1(S) translocates to the nucleus

Reaction 37: Expression of DNAJB11
The DNAJB11 gene is transcribed to yield mRNA and the mRNA is translated to yield protein.
DNAJB11 gene [nucleoplasm] => DNAJB11 [endoplasmic reticulum lumen]
Activators (+): XBP1-2 [nucleoplasm]
Evidence (PubMed): 10827079
Follows, from another pathway: XBP(S) mRNA is translated and XBP1(S) translocates to the nucleus

Reaction 38: Expression of KLHDC3
The KLHDC3 gene is transcribed to yield mRNA and the mRNA is translated to yield protein.
KLHDC3 gene [nucleoplasm] => KLHDC3 [cytosol]
Activators (+): XBP1-2 [nucleoplasm]
Evidence (PubMed): 16539657
Follows, from another pathway: XBP(S) mRNA is translated and XBP1(S) translocates to the nucleus

Reaction 39: Expression of GSK3A
The GSK3A gene is transcribed to yield mRNA and the mRNA is translated to yield protein.
GSK3A gene [nucleoplasm] => GSK3A [cytosol]
Activators (+): XBP1-2 [nucleoplasm]
Evidence (PubMed): 16539657
Follows, from another pathway: XBP(S) mRNA is translated and XBP1(S) translocates to the nucleus

Reaction 40: Expression of LMNA
The LMNA gene is transcribed to yield mRNA and the mRNA is translated to yield protein.
LMNA gene [nucleoplasm] => LMNA(1-646) [nuclear envelope]
Activators (+): XBP1-2 [nucleoplasm]
Evidence (PubMed): 16539657
Follows, from another pathway: XBP(S) mRNA is translated and XBP1(S) translocates to the nucleus

Reaction 41: Expression of PLA2G4B
The PLA2GB4B gene is transcribed to yield mRNA and the mRNA is translated to yield protein.
PLA2G4B gene [nucleoplasm] => PLA2G4B [cytosol]
Activators (+): XBP1-2 [nucleoplasm]
Evidence (PubMed): 16539657
Follows, from another pathway: XBP(S) mRNA is translated and XBP1(S) translocates to the nucleus

Reaction 42: Expression of YIF1A
The YIF1A gene is transcribed to yield mRNA and the mRNA is translated to yield protein.
YIF1A gene [nucleoplasm] => YIF1A [endoplasmic reticulum membrane]
Activators (+): XBP1-2 [nucleoplasm]
Evidence (PubMed): 16539657
Follows, from another pathway: XBP(S) mRNA is translated and XBP1(S) translocates to the nucleus

Reaction 43: Expression of CXXC1
The CXXC1 gene is transcribed to yield mRNA and the mRNA is translated to yield protein.
CXXC1 gene => CXXC1
Location: nucleoplasm
Activators (+): XBP1-2
Evidence (PubMed): 16539657
Follows, from another pathway: XBP(S) mRNA is translated and XBP1(S) translocates to the nucleus
Leads on, in another pathway, to: CXXC1 and WDR82 bind SET1B complex; CXXC1 and WDR82 bind SET1A complex

Reaction 44: Expression of PDIA5
The PDIA5 gene is transcribed to yield mRNA and the mRNA is translated to yield protein.
PDIA5 gene [nucleoplasm] => PDIA5 [endoplasmic reticulum membrane]
Activators (+): XBP1-2 [nucleoplasm]
Evidence (PubMed): 16539657
Follows, from another pathway: XBP(S) mRNA is translated and XBP1(S) translocates to the nucleus

Reaction 45: Expression of GFPT1
The GFPT1 gene is transcribed to yield mRNA and the mRNA is translated to yield protein.
GFPT1 gene [nucleoplasm] => GFPT1 [cytosol]
Activators (+): XBP1-2 [nucleoplasm]
Evidence (PubMed): 16539657
Follows, from another pathway: XBP(S) mRNA is translated and XBP1(S) translocates to the nucleus

Reaction 46: Expression of HYOU1
The HYOU1 gene is transcribed to yield mRNA and the mRNA is translated to yield protein.
HYOU1 gene [nucleoplasm] => HYOU1 [endoplasmic reticulum lumen]
Activators (+): XBP1-2 [nucleoplasm]
Evidence (PubMed): 16539657
Follows, from another pathway: XBP(S) mRNA is translated and XBP1(S) translocates to the nucleus

Reaction 47: Expression of SERP1 (RAMP4)
The RAMP4 gene is transcribed to yield mRNA and the mRNA is translated to yield protein.
SERP1 gene [nucleoplasm] => SERP1 [endoplasmic reticulum membrane]
Activators (+): XBP1-2 [nucleoplasm]
Evidence (PubMed): 10601334, 21282569
Follows, from another pathway: XBP(S) mRNA is translated and XBP1(S) translocates to the nucleus

Members (48): ACADVL, ADD1, ARFGAP1, ATP6V0D1, CTDSP2, CUL7, CXXC1, DCTN1, DDX11, DNAJB11, DNAJB9, DNAJC3, EDEM1, EXTL1, EXTL2, EXTL3, FKBP14, GFPT1, GOSR2, GSK3A, HDGF, HYOU1, KDELR3, KLHDC3, LMNA, MYDGF, PDIA5, PDIA6, PLA2G4B, PPP2R5B, PREB, SEC31A, SERP1, SHC1, SRPRA, SRPRB, SSR1, SULT1A3, SYVN1, TATDN2, TLN1, TPP1, TSPYL2, WFS1, WIPI1, XBP1, YIF1A, ZBTB17

Name of the pathway: XBP1(S) activates chaperone genes
Reactome R-HSA-381038

Parent pathway: IRE1alpha activates chaperones

Xbp-1 (S) binds the sequence CCACG in ER Stress Responsive Elements (ERSE, consensus sequence CCAAT (N)9 CCACG) located upstream from many genes. The ubiquitous transcription factor NF-Y, a heterotrimer, binds the CCAAT portion of the ERSE and together the IRE1-alpha: NF-Y complex activates transcription of a set of chaperone genes including DNAJB9, EDEM, RAMP4, p58IPK, and others. This results in an increase in protein folding activity in the ER.
Evidence (PubMed): 14559994, 16539657, 18664523, 16461360, 17612490